Organism: Homo sapiens

Receptors in cell-cell communication lists:
NOTCH 1-4: listed by Kirouac 2010

Ligand: Jagged 1 (JAG1)